Relations between molecules in a Homo sapiens pathway from NCI Pathway Interaction Database.
These relations were computed from reaction records, so a cited paper may support only one of the underlying steps.

- Found in complexes with one another: ITGAV, ITGB5, PLAU, PLAUR, VTN [PMID 1689240, 1694173, 3920216, 10092105, 10537314, 10722842 and 15 more].
- Found in complexes with one another: FBN1, ITGAV, ITGB6 [PMID 8798654, 11821050, 12297042, 14681455, 16005200, 19693543 and 1 more].
- Found in complexes with one another: ITGAV, ITGB8, TGFBR1 [PMID 11970960, 12297042, 14681455, 19693543, 30061598].
- Found in complexes with one another: CCN1, ITGAV, ITGB5 [PMID 11287419].
- Found in complexes with one another: EDIL3, ITGAV, ITGB5.
- Found in complexes with one another: FN1, ITGAV, ITGB6 [PMID 12917446].
- Found in complexes with one another: ITGAV, ITGB5, SDC1.
- Found in complexes with one another: ITGB6, VTN.
- Found in complexes with one another: ITGB8, VTN.
- Found in complexes with one another: FN1, ITGA4, ITGB7 [PMID 12297042, 14681455, 19693543, 22232704].
- Found in complexes with one another: ITGA4, ITGB7, MADCAM1.
- Found in complexes with one another: ITGA4, ITGB7, VCAM1 [PMID 10623819].

Genes (17): CCN1, EDIL3, FBN1, FN1, ITGA4, ITGAV, ITGB5, ITGB6, ITGB7, ITGB8, MADCAM1, PLAU, PLAUR, SDC1, TGFBR1, VCAM1, VTN

Pathway: Beta5 beta6 beta7 and beta8 integrin cell surface interactions